6 reactions in ModelSEED biochemistry, ordered through shared intermediates.

1. unnamed reaction (rxn43175): 2-Methylbutyryl-CoA + Acceptor <=> Donor-H2 + 2-methyl-3-butenoyl-CoA
2. unnamed reaction (rxn44190): NADH + O2 + H+ + Isoprene => H2O + NAD + (3R)-3,4-epoxy-3-methylbut-1-ene
3. unnamed reaction (rxn45891): 2-(glutathion-S-yl)-2-methylbut-3-en-1-ol <=> GSH + (3R)-3,4-epoxy-3-methylbut-1-ene. EC 4.4.1.34
4. unnamed reaction (rxn47653): NAD + 2-(glutathion-S-yl)-2-methylbut-3-en-1-ol <=> NADH + H+ + 2-(glutathion-S-yl)-2-methylbut-3-enal. dG'0 6.9 +/- 0.3 kcal/mol (eQuilibrator)
5. unnamed reaction (rxn47673): H2O + NAD + 2-(glutathion-S-yl)-2-methylbut-3-enal => NADH + 2 H+ + 2-(glutathion-S-yl)-2-methylbut-3-enoate. dG'0 -9.0 +/- 0.4 kcal/mol (eQuilibrator)
6. unnamed reaction (rxn41450): ATP + CoA + Donor-H2 + 2-(glutathion-S-yl)-2-methylbut-3-enoate <=> ADP + Phosphate + GSH + Acceptor + 2-methyl-3-butenoyl-CoA

These steps belong to the MetaCyc pathway isoprene degradation.
Classes: Alkene Degradation; Carbohydrate Degradation; Degradation/Utilization/Assimilation